D-xylulose 5-phosphate(2-) (Homo sapiens): relations recorded in Recon X
Pathway Commons derived these pairs by rule from the database's reactions. Any PMIDs belong to those reactions, and may not test the pair.

D-xylulose 5-phosphate(2-) is produced from D-fructose 6-phosphate(2-); D-xylulose [PMID 23179721]; alpha-D-ribofuranose 5-phosphate [PMID 4382012, 13575411]; glyceraldehyde 3-phosphate(2-); sedoheptulose 7-phosphate(2-).
D-xylulose 5-phosphate(2-) is used to produce D-fructose 6-phosphate(2-); alpha-D-ribofuranose 5-phosphate [PMID 4382012, 13575411]; glyceraldehyde 3-phosphate(2-); sedoheptulose 7-phosphate(2-).
D-xylulose 5-phosphate(2-) reacts with D-erythrose 4-phosphate(2-) [PMID 9357955]; alpha-D-ribofuranose 5-phosphate.